6-methyl-trans-hept-2-enoyl-ACP (cpd11552) in ModelSEED biochemistry

formula C19H33N2O8PRS, charge -1, mass 481.0

Formed in:
- 6-methyl-3-hydroxy-heptanoyl-ACP <=> H2O + 6-methyl-trans-hept-2-enoyl-ACP (rxn05415, EC 4.2.1.0)
Consumed in:
- NADPH + H+ + 6-methyl-trans-hept-2-enoyl-ACP <=> NADP + 6-methyl-heptanoyl-ACP (rxn05416, EC 1.3.1.0)
- NADH + H+ + 6-methyl-trans-hept-2-enoyl-ACP <=> NAD + 6-methyl-heptanoyl-ACP (rxn05446, EC 1.3.1.0)